# FAHD1
Organism: Homo sapiens

Complexes listed under this subunit:
- FAHD1 x2 [PDB; PDB:1saw, PDB:6foh, PDB:6fog]